Organism: Homo sapiens
Source: HumanCyc (gene list; steps from MetaCyc)

Reactions in order:
1. H2O + bicarbonate + L-glutamine + 2 ATP => 2 ADP + 2 H+ + L-glutamate + phosphate + carbamoyl-phosphate (EC 6.3.5.5)
   enzyme: glutamine-dependent carbamoyl-phosphate synthase, encoded by CAD; evidence: experimental, PMID 19472. Note: The de novo synthesis of pyrimidine nucleotides is required for mammalian cells to proliferate. The CAD gene encodes a trifunctional protein which is associated with the enzymatic activities of the first 3 enzymes in the 6-step pathway of pyrimidine biosynthesis: carbamoylphosphate synthetase (CPS II), aspartate transcarbamoylase, and dihydroorotase. The mammalian CAD protein has been purified from hamster [PMID 19472]. The human gene was mapped, cloned and sequenced [PMID 2565865, 1979741, 8619816]. The oligomerization of the CAD molecules is assumed to be trimeric, determined by the ATCase domain. A dimeric association of the DHOase regions is responsible for the association of CAD to form larger oligomers, such as hexamers [PMID 7628474]. This protein is regulated by the mitogen-activated protein kinase (MAPK) cascade, which indicates a direct link between activation of the MAPK cascade and de novo biosynthesis of pyrimidine nucleotides [PMID 11125071].
2. L-aspartate + carbamoyl-phosphate => N-carbamoyl-L-aspartate + H+ + phosphate (EC 2.1.3.2)
   enzyme: aspartate carbamoyltransferase, encoded by CAD; evidence: experimental, PMID 19472. Note: The de novo synthesis of pyrimidine nucleotides is required for mammalian cells to proliferate. The CAD gene encodes a trifunctional protein which is associated with the enzymatic activities of the first 3 enzymes in the 6-step pathway of pyrimidine biosynthesis: carbamoylphosphate synthetase (CPS II), aspartate transcarbamoylase, and dihydroorotase. The mammalian CAD protein has been purified from hamster [PMID 19472]. The human gene was mapped, cloned and sequenced [PMID 2565865, 1979741, 8619816]. The oligomerization of the CAD molecules is assumed to be trimeric, determined by the ATCase domain. A dimeric association of the DHOase regions is responsible for the association of CAD to form larger oligomers, such as hexamers [PMID 7628474]. This protein is regulated by the mitogen-activated protein kinase (MAPK) cascade, which indicates a direct link between activation of the MAPK cascade and de novo biosynthesis of pyrimidine nucleotides [PMID 11125071].
3. N-carbamoyl-L-aspartate + H+ => H2O + (S)-dihydroorotate (EC 3.5.2.3)
   enzyme: dihydroorotase, encoded by CAD; evidence: experimental, PMID 7628474. Note: The de novo synthesis of pyrimidine nucleotides is required for mammalian cells to proliferate. The CAD gene encodes a trifunctional protein which is associated with the enzymatic activities of the first 3 enzymes in the 6-step pathway of pyrimidine biosynthesis: carbamoylphosphate synthetase (CPS II), aspartate transcarbamoylase, and dihydroorotase. The mammalian CAD protein has been purified from hamster [PMID 19472]. The human gene was mapped, cloned and sequenced [PMID 2565865, 1979741, 8619816]. The oligomerization of the CAD molecules is assumed to be trimeric, determined by the ATCase domain. A dimeric association of the DHOase regions is responsible for the association of CAD to form larger oligomers, such as hexamers [PMID 7628474]. This protein is regulated by the mitogen-activated protein kinase (MAPK) cascade, which indicates a direct link between activation of the MAPK cascade and de novo biosynthesis of pyrimidine nucleotides [PMID 11125071].
4. (S)-dihydroorotate + an ubiquinone => an ubiquinol + orotate (EC 1.3.5.2)
   no enzyme is linked to this step in the database
5. 5-phospho-α-D-ribose 1-diphosphate + orotate => diphosphate + orotidine-5'-phosphate (EC 2.4.2.10)
   enzyme: Orotidine 5'-phosphate decarboxylase, encoded by UMPS
6. orotidine-5'-phosphate + H+ => UMP + CO2 (EC 4.1.1.23)
   enzyme: Orotidine 5'-phosphate decarboxylase, encoded by UMPS; evidence: PMID 6574608, 6893554, 9042911, 3279416, 2767686. Note: Bifunctional uridine monophosphate (UMP) synthetase; orotate phosphoribosyltransferase and orotidine monophosphate decarboxylase activities; required for de novo pyrimidine biosynthesis [PMID 11125071]
7. UMP + ATP => ADP + UDP (EC 2.7.4.22, 2.7.4.14)
   enzyme: UMP kinase, encoded by CMPK1; located in cytoplasm; evidence: experimental, PMID 11912132. Note: UMP/CMP kinase plays a crucial role in the formation of UDP, CDP, and dCDP, which are required for cellular nucleic acid synthesis. The human HS08663 gene, which encodes the enzyme, has been cloned, expressed it in Escherichia coli, and purified it to homogeneity [PMID 11912132]. The recombinant enzyme was almost inactive, but its activity could be activated by DTT, 2-mercaptoethanol, or reduced thioredoxin. UMP and CMP are much better substrates than dCMP. The enzyme can use all of the nucleoside triphosphates as phosphate donors, with ATP and dATP being the best donors and CTP being the poorest. The enzyme could also phosphorylate deoxycytidine analogue monophosphates, some of which are important anticancer and antiviral drugs [PMID 10462544].
   enzyme: UMP-CMP kinase 2, mitochondrial, encoded by CMPK2
8. UDP + ATP => UTP + ADP (EC 2.7.4.6)
   enzyme: Nucleoside diphosphate kinase 7, encoded by NME7
   enzyme: Nucleoside diphosphate kinase 6, encoded by NME6
   enzyme: Putative nucleoside diphosphate kinase, encoded by O60361
   enzyme: Nucleoside diphosphate kinase homolog 5, encoded by NME5
   enzyme: nucleoside diphosphate kinase, encoded by NME4; located in mitochondrion; evidence: experimental, PMID 9098850. Note: Nucleotide diphosphate (NDP) kinases are ubiquitious hexameric enzymes that catalyze the exchange of γ phosphates between nucleoside di and triphosphates. They all have a conserved histidine residue that is transiently phosphorylated during the catalytic reaction [PMID 9099850]. These enzymes play a vital role in maintaining a balance in cellular nucleoside phosphates. NDP kinases are localized to different cellular compartments. This novel enzyme was discovered by screening a human gastric cDNA library. It was found to localize to the mitochondria where it is associated with the mitochondrial membrane [PMID 10799505]. It may play a role in maintaining nucleoside phosphates for proper mitchondrial function.
   enzyme: Nucleoside diphosphate kinase 3, encoded by NME3
   enzyme: UDP kinase, encoded by NME1 + NME2; evidence: experimental, PMID 9924799. Note: The eukaryotic nucleoside diphosphate kinase is a hexamer composed of any combination of nucleoside diphosphate kinase A and nucleoside diphosphate kinase B subunits (most prokaryotes have a tetrameric enzyme). The subunits are encoded by the HS00300 and HS04463 genes, respectively, both of which are located on chromosome 17 [PMID 1988104, 8406509, 7685630, 8270257]. The enzyme is expressed ubiquitously [PMID 11998956]. The enzyme is multifunctional, and catalyzes the following biochemical reactions [PMID 12009894]: (1) Phosphotransferring activity from mainly ATP to cognate NDPs generating nucleoside triphosphates (NTPs). (2) Autophosphorylation activity from ATP and GTP. (3) Protein kinase (phosphotransferring) activity phosphorylating proteins such as myelin basic protein. Both subunits have been cloned, expressed in E. coli, and purified to homogeneity [PMID 9488696]. nucleoside diphosphate kinase A has been crystallized [PMID 11835509]. While NDP kinase can function to provide NTPs as a housekeeping enzyme, it also has some other functions. NDK-A and -B were shown to be identical to the tumor suppressor proteins nm23-H1 and nm23-H2, respectively. The proteins have been demonstrated to be powerful metastasis suppressors [PMID 2509941, 7916650, 9513729, 11776896, 11319942, 11918081]. In addition, the proteins may play a role in signal transduction [PMID 12848342, 12848341]. The enzyme has been found as a key molecule in breast tumor angiogenesis [PMID 18851697]. Mutations in the genes were linked to several types of tumors [PMID 2015608, 11960382, 12452062, 12174914, 12405283, 12137595].
9. UTP + H2O + L-glutamine + ATP => ADP + 2 H+ + L-glutamate + phosphate + CTP (EC 6.3.4.2)
   enzyme: CTP synthase, encoded by CTPS1; evidence: experimental, PMID 16179339. Note: The catalytic conversion of UTP to CTP is accomplished by the enzyme cytidine-5'-triphosphate synthetase. The enzyme is important in the biosynthesis of phospholipids and nucleic acids, and plays a key role in cell growth, development, and tumorigenesis. The region to which the CTPS gene has been mapped is the location of breakpoints involved in several tumor types [PMID 11125071]. The gene encoding the enzyme was isolated, sequenced, and used for complementing a mutant hamster cell line [PMID 2113467]. Expression of the enzyme in Saccharomyces cerevisiae revealed phosphorylation by protein kinase A [PMID 16179339].
   enzyme: CTP synthase, encoded by CTPS2; evidence: experimental, PMID 10899599, 16179339. Note: The protein encoded by this gene catalyzes the formation of CTP from UTP with the concomitant deamination of glutamine to glutamate. This protein is the rate-limiting enzyme in the synthesis of cytosine nucleotides, which play an important role in various metabolic processes and provide the precursors necessary for the synthesis of RNA and DNA. Cancer cells that exhibit increased cell proliferation also exhibit an increased activity of this encoded protein. Thus, this protein is an attractive target for selective chemotherapy. Two alternatively spliced transcript variants encoding the same protein have been described for this gene [PMID 11125071]. The gene has been cloned and sequenced, and was used to complement the cytidine-requiring CTP synthetase deficient mutant JF618 of Escherichia coli [PMID 10899599]. Expression of the gene in Saccharomyces cerevisiae revealed phosphorylation by protein kinase A [PMID 16179339].
10. UDP + a reduced thioredoxin => dUDP + an oxidized thioredoxin + H2O (EC 1.17.4.1)
   enzyme: UDP reductase, encoded by RRM1 + RRM2; cofactors: binuclear non-heme iron cluster; located in cytosol
11. ATP + dUDP => ADP + dUTP (EC 2.7.4.6)
   enzyme: dUDP kinase, encoded by NME1 + NME2
12. H2O + dUTP => diphosphate + H+ + dUMP (EC 3.6.1.23, 3.6.1.19)
   enzyme: deoxyuridine 5'-triphosphate nucleotidohydrolase, encoded by DUT; cofactors: Mg2+; evidence: experimental, PMID 8631816. Note: dUTPases catalyze the Mg2+-dependent hydrolysis of dUTP to dUMP and diphosphate. They provide the dUMP substrate for thymidylate synthase enzymes. They appear to be essential to cell survival due to their role in reducing the effective ratio of dUTP to dTTP, thereby reducing the possibility of dUTP incorporation into DNA. Two cDNAs encoding the human dUTP pyrophosphatase were isolated from a cDNA expression library by genetic complementation in Escherichia coli [PMID 1325640]. Two distinct forms of the human enzyme, which differed in a short region of their amino-terminal sequences, were purified from HeLa cells by immunoaffinity chromatography, and correlated with the nucleus (the N-form) and the mitochondrion (M-form). The nuvclear form is shorter, much more prevalent, and is phosphorylated in Ser-11 [PMID 8631816]. A phosphorylated form of the enzyme has been reported to be induced with proliferation in mature T cells and constitutively expressed in immature thymocytes [PMID 8389461]. It has been shown that a single gene encodes both forms [PMID 9228092]. The gene has been assigned to chromosome 15q15-q21 [PMID 9070952]. The crystal structure reveals that each subunit of the dUTPase trimer folds into an eight-stranded jelly-roll beta barrel, with the C-terminal beta strands interchanged among the subunits [PMID 8805593, 17880943].
13. 5,10-methylenetetrahydrofolate + dUMP => 7,8-dihydrofolate + dTMP (EC 2.1.1.45)
   enzyme: thymidylate synthase, encoded by TYMS; evidence: experimental, PMID 2656695. Note: Thymidylate synthase catalyzes the reaction EC 2.1.1.45 which yields dTMP as a byproduct [PMID 9148948]. Due to its role in the synthesis of dTMP and hence DNA it has become a chemotherapeutic target in the treatment of some cancers. Indeed, high levels of thymidine kinase expression are associated with poor prognosis in certain carcinomas [PMID 11804689]. The enzyme is also found in mitochondria where it plays a role in dTMP synthesis for mitochondrial replication [PMID 21876188].
14. ATP + dTMP => ADP + dTDP (EC 2.7.4.12, 2.7.4.13, 2.7.4.9)
   enzyme: thymidylate kinase, encoded by DTYMK; evidence: experimental, PMID 8024690. Note: Thymidylate kinase catalyzes the phosphorylation of dTMP to dTDP in the presence of ATP and Mg2+ [PMID 8024690]. It is an essential enzyme in maintaining cellular dTTP pools for DNA synthesis. It also plays a role in the synthesis of pyrimidine nucleotide analogs. The human DTYMK gene expressed in yeast lacking endogenous dTMP kinase activity was sufficient to sustain the cell's nuclear mitotic division [PMID 2017365].
15. dTDP + ATP => ADP + dTTP (EC 2.7.4.6)
   enzyme: Nucleoside diphosphate kinase homolog 5, encoded by NME5
   enzyme: Putative nucleoside diphosphate kinase, encoded by O60361
   enzyme: nucleoside diphosphate kinase, encoded by NME4; located in mitochondrion; evidence: experimental, PMID 9098850. Note: Nucleotide diphosphate (NDP) kinases are ubiquitious hexameric enzymes that catalyze the exchange of γ phosphates between nucleoside di and triphosphates. They all have a conserved histidine residue that is transiently phosphorylated during the catalytic reaction [PMID 9099850]. These enzymes play a vital role in maintaining a balance in cellular nucleoside phosphates. NDP kinases are localized to different cellular compartments. This novel enzyme was discovered by screening a human gastric cDNA library. It was found to localize to the mitochondria where it is associated with the mitochondrial membrane [PMID 10799505]. It may play a role in maintaining nucleoside phosphates for proper mitchondrial function.
   enzyme: Nucleoside diphosphate kinase 3, encoded by NME3
   enzyme: Nucleoside diphosphate kinase 6, encoded by NME6
   enzyme: Nucleoside diphosphate kinase 7, encoded by NME7
   enzyme: dTDP kinase, encoded by NME1 + NME2; evidence: experimental, PMID 9924799. Note: The eukaryotic nucleoside diphosphate kinase is a hexamer composed of any combination of nucleoside diphosphate kinase A and nucleoside diphosphate kinase B subunits (most prokaryotes have a tetrameric enzyme). The subunits are encoded by the HS00300 and HS04463 genes, respectively, both of which are located on chromosome 17 [PMID 1988104, 8406509, 7685630, 8270257]. The enzyme is expressed ubiquitously [PMID 11998956]. The enzyme is multifunctional, and catalyzes the following biochemical reactions [PMID 12009894]: (1) Phosphotransferring activity from mainly ATP to cognate NDPs generating nucleoside triphosphates (NTPs). (2) Autophosphorylation activity from ATP and GTP. (3) Protein kinase (phosphotransferring) activity phosphorylating proteins such as myelin basic protein. Both subunits have been cloned, expressed in E. coli, and purified to homogeneity [PMID 9488696]. nucleoside diphosphate kinase A has been crystallized [PMID 11835509]. While NDP kinase can function to provide NTPs as a housekeeping enzyme, it also has some other functions. NDK-A and -B were shown to be identical to the tumor suppressor proteins nm23-H1 and nm23-H2, respectively. The proteins have been demonstrated to be powerful metastasis suppressors [PMID 2509941, 7916650, 9513729, 11776896, 11319942, 11918081]. In addition, the proteins may play a role in signal transduction [PMID 12848342, 12848341]. The enzyme has been found as a key molecule in breast tumor angiogenesis [PMID 18851697]. Mutations in the genes were linked to several types of tumors [PMID 2015608, 11960382, 12452062, 12174914, 12405283, 12137595].
16. H2O + CTP => H+ + CDP + phosphate (EC 3.6.1.15)
   enzyme: CTP triphosphatase, encoded by NTPCR; evidence: experimental, PMID 17291528. Note: The enzyme has nucleoside-triphosphatase activity towards multiple nucleoside triphosphates, removing the terminal phosphate group to produce the corresponding nucleoside diphosphate. It can also hydrolyze nucleoside diphosphates, but with lower efficiency. The enzyme was detected in a screen for proteins involved in tumorigenesis, and was thus named cancer-related nucleoside-triphosphatase [PMID 17291528]. The cDNA was expressed in E. coli and the recombinant protein was purified. The crystal structure was obtained (in complex with ATPγS). In addition, a preliminary biochemical characterization was performed. The enzyme is active with CTP, UTP, TTP, ATP and GTP, in this order. It also has some nucleoside-diphosphatase activity with ADP [PMID 17291528].
17. CDP + a reduced thioredoxin => dCDP + an oxidized thioredoxin + H2O (EC 1.17.4.1)
   enzyme: CDP reductase, encoded by RRM1 + RRM2; cofactors: binuclear non-heme iron cluster; located in cytosol
18. dCDP + ATP => ADP + dCTP (EC 2.7.4.6)
   enzyme: Nucleoside diphosphate kinase 3, encoded by NME3
   enzyme: dCDP kinase, encoded by NME1 + NME2; evidence: experimental, PMID 9924799. Note: The eukaryotic nucleoside diphosphate kinase is a hexamer composed of any combination of nucleoside diphosphate kinase A and nucleoside diphosphate kinase B subunits (most prokaryotes have a tetrameric enzyme). The subunits are encoded by the HS00300 and HS04463 genes, respectively, both of which are located on chromosome 17 [PMID 1988104, 8406509, 7685630, 8270257]. The enzyme is expressed ubiquitously [PMID 11998956]. The enzyme is multifunctional, and catalyzes the following biochemical reactions [PMID 12009894]: (1) Phosphotransferring activity from mainly ATP to cognate NDPs generating nucleoside triphosphates (NTPs). (2) Autophosphorylation activity from ATP and GTP. (3) Protein kinase (phosphotransferring) activity phosphorylating proteins such as myelin basic protein. Both subunits have been cloned, expressed in E. coli, and purified to homogeneity [PMID 9488696]. nucleoside diphosphate kinase A has been crystallized [PMID 11835509]. While NDP kinase can function to provide NTPs as a housekeeping enzyme, it also has some other functions. NDK-A and -B were shown to be identical to the tumor suppressor proteins nm23-H1 and nm23-H2, respectively. The proteins have been demonstrated to be powerful metastasis suppressors [PMID 2509941, 7916650, 9513729, 11776896, 11319942, 11918081]. In addition, the proteins may play a role in signal transduction [PMID 12848342, 12848341]. The enzyme has been found as a key molecule in breast tumor angiogenesis [PMID 18851697]. Mutations in the genes were linked to several types of tumors [PMID 2015608, 11960382, 12452062, 12174914, 12405283, 12137595].
   enzyme: nucleoside diphosphate kinase, encoded by NME4; located in mitochondrion; evidence: experimental, PMID 9099850. Note: Nucleotide diphosphate (NDP) kinases are ubiquitious hexameric enzymes that catalyze the exchange of γ phosphates between nucleoside di and triphosphates. They all have a conserved histidine residue that is transiently phosphorylated during the catalytic reaction [PMID 9099850]. These enzymes play a vital role in maintaining a balance in cellular nucleoside phosphates. NDP kinases are localized to different cellular compartments. This novel enzyme was discovered by screening a human gastric cDNA library. It was found to localize to the mitochondria where it is associated with the mitochondrial membrane [PMID 10799505]. It may play a role in maintaining nucleoside phosphates for proper mitchondrial function.
   enzyme: Nucleoside diphosphate kinase homolog 5, encoded by NME5
   enzyme: Nucleoside diphosphate kinase 6, encoded by NME6
   enzyme: Putative nucleoside diphosphate kinase, encoded by O60361
   enzyme: Nucleoside diphosphate kinase 7, encoded by NME7

Genes (24): CAD, UMPS, CMPK1, CMPK2, NME7, NME6, O60361, NME5, NME4, NME3, NME1, NME2, CTPS1, CTPS2, RRM1, RRM2, DUT, TYMS, DTYMK, NTPCR, DHODH, ENPP1, ENPP3, RRM2B

The pathway described above is: superpathway of pyrimidine deoxyribonucleotides de novo biosynthesis

Identifier: PWY-7211
Pathway class: Pyrimidine Deoxyribonucleotide De Novo Biosynthesis
Sub-pathways: UTP and CTP de novo biosynthesis; UMP biosynthesis; superpathway of pyrimidine ribonucleotides de novo biosynthesis; pyrimidine deoxyribonucleotides de novo biosynthesis I
Linked pathways: L-glutamine -> glutamine biosynthesis I; L-aspartate -> aspartate biosynthesis
Expected taxonomic range: Eukaryota; Bacteria; Archaea
Key reactions: dihydroorotate dehydrogenase; thymidylate synthase; dihydroorotate dehydrogenase; dihydroorotate dehydrogenase
